Organism: Staphylococcus epidermidis (strain ATCC 12228 / FDA PCI 1200)

Sub-pathway: pimeloyl-CoA from pimelate
Step 1 of 1: 6-carboxyhexanoate--CoA ligase, gene bioW (SE_0182), UniProt Q8CTZ3, EC 6.2.1.14
  heptanedioate + ATP + CoA = 6-carboxyhexanoyl-CoA + AMP + diphosphate [RHEA:14781]
  Cofactors: Mg(2+)
  Function: Catalyzes the transformation of pimelate into pimeloyl-CoA with concomitant hydrolysis of ATP to AMP.
  Evidence for the pathway: by sequence model

Pathway: pimeloyl-CoA biosynthesis (metabolic intermediate metabolism) in Staphylococcus epidermidis (strain ATCC 12228 / FDA PCI 1200).
